Category: Melanin biosynthesis
Organism: Homo sapiens
Source: UniProt keyword, keyword

Members (8):
CTNS, DCT, DDT, MFSD12, PMEL, SLC45A2, TYR, TYRP1